MNXR104304: Se-adenosyl-seleno-L-methionine nuclear transport

Reaction: L-adenosylselenomethionine [side 1] = L-adenosylselenomethionine [side 2]
Mass and charge balanced. Transport between compartments.

The same reaction in each source database:
- BiGG SEASMETtn (Se-adenosyl-seleno-L-methionine nuclear transport): Se-Adenosylselenomethionine [nucleus] = Se-Adenosylselenomethionine [cytosol]
- VMH SEASMETtn: Se-Adenosylselenomethionine [cytosol] => Se-Adenosylselenomethionine [nucleus]
